Compound: L-gamma-Glutamyl-(3R)-L-beta-ethynylserine
KEGG compound C22140

## Properties
  Formula: C10H14N2O6
  Exact mass: 258.0852
  Mol weight: 258.23

## Reactions
  gamma-L-Glutamyl-L-propargylglycine + 2-Oxoglutarate + Oxygen <=> L-gamma-Glutamyl-(3R)-L-beta-ethynylserine + Succinate + CO2 (R12411, EC 1.14.11.-)
  L-gamma-Glutamyl-(3R)-L-beta-ethynylserine + H2O <=> L-beta-Ethynylserine + L-Glutamate (R12412)

## Pathways
  Biosynthesis of various other secondary metabolites (map00997)
  Metabolic pathways (map01100)
  Biosynthesis of secondary metabolites (map01110)

## Modules
  Ethynylserine biosynthesis, lysine => ethynylserine (M00906)

## Cross-references
  PubChem: 405226331
